Caption: Mechanical loading is sensed through a diverse group of membrane‐anchored mechano‐sensors, including stretch‐activated ion channels, focal adhesion complexes and cell surface receptors. This mechanical sensation is then converted into biochemical signals by triggering several downstream signalling cascades in the cytoplasm. Elevated tension increases integrin clustering and phosphorylation of the focal adhesion kinase FAK, which triggers the mitogen‐activated protein kinase (MAPK) sub‐pathways and the Rho pathways: the extracellular signal‐regulated kinases (ERK), c‐Jun NH‐2‐terminal protein kinases (JNKs) and p38 MAPKs. Elevated tension within the focal adhesions increases integrin clustering and FAK phosphorylation, and these molecular changes induce subsequently a cascade of signalling activation of the Rho pathway including Rac and cadherin. Calcium binds to camodulin and activates calcineurin which dephosphorylates the nuclear factor of activated T‐cells (NFAT). This initiates gene transcription of muscle remodelling transcription factors including myogenin and MEF2. The sarcoplasmic reticulum represents the internal calcium stores. The release of calcium is controlled by inositol‐1,4,5‐trisphosphate and the reuptake of calcium is controlled by the sarco‐endoplasmic reticulum ATPase pumps (SERCA).
Paper: New perspectives on the development of muscle contractures following central motor lesions. J. Pingel, et al. J Physiol. 2017 Feb 15;595(4):1027-1038. PMC5309377, F2
Pathway figure: New perspectives on the development of muscle contractures following central motor lesions
